ModelSEED biochemistry: EC 5.3.99

29 reactions.

trans-O-Hydroxybenzylidenepyruvate => 2-Hydroxychromene-2-carboxylate
  2-hydroxy-2H-chromene-2-carboxylate---(3E)-4-(2-hydroxyphenyl)-2-oxobut-3-enoate isomerase, rxn03485; EC 5.3.99.-, 5.99.1.4; KEGG R05137; MetaCyc RXNN-386; Rhea 27401, 27402, 27403, 27404; also called 2-hydroxy-2H-chromene-2-carboxylate-(3E)-4-(2-hydroxyphenyl)-2-oxobut-3-enoate isomerase; 2-hydroxychromene-2-carboxylate isomerase; 2-hydroxychromene-2-carboxylic acid isomerase; 2HC2CA isomerase
2-Hydroxy-3-methylbenzalpyruvate => 2-Hydroxy-8-methylchromene-2-carboxylate
  R06912, rxn04721; EC 5.3.99.-; KEGG R06912
2-Hydroxy-3-carboxybenzalpyruvate => 2-Carboxy-2-hydroxy-8-carboxychromene
  R06922, rxn04731; EC 5.3.99.-; KEGG R06922
2-Hydroxy-4-hydroxymethylbenzalpyruvate => 2-Hydroxy-7-hydroxymethylchromene-2-carboxylate
  R06933, rxn04742; EC 5.3.99.-; KEGG R06933
1-Keto-D-chiro-inositol <=> 2-Inosose
  R09952, rxn16799; EC 5.3.99.-, 5.3.99.11; dG'0 0.0 +/- 0.0 kcal/mol (eQuilibrator); KEGG R09952; MetaCyc RXN-14178; Rhea 25776, 25777, 25778, 25779; also called 2,4,6/3,5-pentahydroxycyclohexanone 2-isomerase
(S)-2-phenyloxirane => alpha-Tolualdehyde
  epoxystyrene isomerase, rxn23164; EC 5.3.99.-; KEGG R10697; MetaCyc RXN-12765
1-propenylsulfenate <=> Thiopropanal S-oxide
  RXN-8911.c, rxn25227; EC 5.3.99.M1; MetaCyc RXN-8911; Rhea 69340, 69341, 69342, 69343
trans-O-Hydroxybenzylidenepyruvate => 2-Hydroxychromene-2-carboxylate
  -, rxn32001; EC 5.3.99.-, 5.99.1.4; KEGG R05137; MetaCyc RXNN-386; Rhea 27401, 27402, 27403, 27404; also called 2-hydroxy-2H-chromene-2-carboxylate-(3E)-4-(2-hydroxyphenyl)-2-oxobut-3-enoate isomerase; 2-hydroxy-2H-chromene-2-carboxylate---(3E)-4-(2-hydroxyphenyl)-2-oxobut-3-enoate isomerase; 2-hydroxychromene-2-carboxylate isomerase; 2-hydroxychromene-2-carboxylic acid isomerase; obsolete duplicate of rxn03485, rxn32002
trans-O-Hydroxybenzylidenepyruvate => 2-Hydroxychromene-2-carboxylate
  -, rxn32002; EC 5.3.99.-, 5.99.1.4; KEGG R05137; MetaCyc RXNN-386; Rhea 27401, 27402, 27403, 27404; also called 2-hydroxy-2H-chromene-2-carboxylate-(3E)-4-(2-hydroxyphenyl)-2-oxobut-3-enoate isomerase; 2-hydroxy-2H-chromene-2-carboxylate---(3E)-4-(2-hydroxyphenyl)-2-oxobut-3-enoate isomerase; 2-hydroxychromene-2-carboxylate isomerase; 2-hydroxychromene-2-carboxylic acid isomerase; obsolete duplicate of rxn03485, rxn32001
Prostaglandin H2 => Prostaglandin D2
  (5Z,13E)-(15S)-9alpha,11alpha-Epidioxy-15-hydroxyprosta-5,13- dienoate D-isomerase, rxn01623; EC 5.3.99.2; KEGG R02266; MetaCyc PROSTAGLANDIN-D-SYNTHASE-RXN; Rhea 10600, 10601, 10602, 10603; also called (5,13)-(15S)-9alpha,11alpha-epidioxy-15-hydroxyprosta-5,13-dienoate D-isomerase; (5Z,13E)-(15S)-9alpha,11alpha-Epidioxy-15-hydroxyprosta-5,13-; (5Z,13E,15S)-9alpha,11alpha-epidioxy-15-hydroxyprosta-5,13-dienoate D-isomerase; PGH-PGD isomerase(5,13)-(15S)-9alpha,11alpha-epidioxy-15-hydroxyprosta-5,13-dienoate delta-isomerase (incorrect)
Prostaglandin H2 => Prostaglandin D2
  (5Z,13E)-(15S)-9alpha,11alpha-Epidioxy-15-hydroxyprosta-5,13-, rxn33479; EC 5.3.99.2; KEGG R02266; MetaCyc PROSTAGLANDIN-D-SYNTHASE-RXN; Rhea 10600, 10601, 10602, 10603; also called (5,13)-(15S)-9alpha,11alpha-epidioxy-15-hydroxyprosta-5,13-dienoate D-isomerase; (5Z,13E)-(15S)-9alpha,11alpha-Epidioxy-15-hydroxyprosta-5,13- dienoate D-isomerase; (5Z,13E,15S)-9alpha,11alpha-epidioxy-15-hydroxyprosta-5,13-dienoate D-isomerase; PGH-PGD isomerase(5,13)-(15S)-9alpha,11alpha-epidioxy-15-hydroxyprosta-5,13-dienoate delta-isomerase (incorrect); obsolete duplicate of rxn01623
Prostaglandin H2 => Dinoprostone
  (5Z,13E)-(15S)-9alpha,11alpha-epidioxy-15-hydroxyprosta-5,13- dienoate E-isomerase, rxn01622; EC 5.3.99.3; KEGG R02265; MetaCyc PROSTAGLANDIN-E-SYNTHASE-RXN; Rhea 12893, 12894, 12895, 12896; also called (5Z,13E)-(15S)-9alpha,11alpha-epidioxy-15-hydroxyprosta-5,13-dienoate E-isomerase; PGE isomerase; PGE2 isomerase; PGH-PGE isomerase
H+ + Prostaglandin H2 <=> (5Z,13E)-(15S)-11-alpha,15-dihydroxy-9-oxoprosta-5,13-dienoate
  PGH-PGE isomerase, rxn28092; EC 5.3.99.3; also called Endoperoxide isomerase; PGE isomerase; Prostaglandin-E synthase; Prostaglandin-H2 E-isomerase
H+ + Prostaglandin H2 <=> (5Z,13E)-(15S)-11-alpha,15-dihydroxy-9-oxoprosta-5,13-dienoate
  PGH-PGE isomerase, rxn28093; EC 5.3.99.3; also called Endoperoxide isomerase; PGE isomerase; Prostaglandin-E synthase; Prostaglandin-H2 E-isomerase; obsolete duplicate of rxn28092
Prostaglandin H2 => Dinoprostone
  Prostaglandin-E synthase, rxn33377; EC 5.3.99.3; KEGG R02265; MetaCyc PROSTAGLANDIN-E-SYNTHASE-RXN; Rhea 12893, 12894, 12895, 12896; also called (5Z,13E)-(15S)-9alpha,11alpha-epidioxy-15-hydroxyprosta-5,13- dienoate E-isomerase; (5Z,13E)-(15S)-9alpha,11alpha-epidioxy-15-hydroxyprosta-5,13-dienoate E-isomerase; PGE isomerase; PGE2 isomerase; obsolete duplicate of rxn01622
Prostaglandin H2 => PGI2
  (5Z,13E)-(15S)-9alpha,11alpha-Epidioxy-15-hydroxyprosta-5,13- dienoate 6-isomerase, rxn01624; EC 5.3.99.4; KEGG R02267; MetaCyc PROSTAGLANDIN-I-SYNTHASE-RXN; Rhea 23580, 23581, 23582, 23583; also called (5Z,13E)-(15S)-9alpha,11alpha-epidioxy-15-hydroxyprosta-5,13-dienoate 6-isomerase; PGI2 synthase; PGI2 synthetase; dienoate 6-isomerase
Prostaglandin H2 <=> Thromboxane A2
  (5Z,13E)-(15S)-9alpha,11alpha-Epidioxy-15-hydroxyprosta-5,13-thromboxane-A2-isomerase, rxn01625; EC 5.3.99.5; KEGG R02268; MetaCyc THROMBOXANE-A-SYNTHASE-RXN; Rhea 17137, 17138, 17139, 17140; also called (5Z,13E)-(15S)-9alpha,11alpha-epidioxy-15-hydroxyprosta-5,13-dienoate isomerase; (5Z,13E)-(15S)-9alpha,11alpha-epidioxy-15-hydroxyprosta-5,13-dienoate thromboxane-A2-isomerase; thromboxane synthase; thromboxane-A synthase
12,13(S)-EOT => 12-OPDA
  (9Z)-(13S)-12,13-Epoxyoctadeca-9,11,15-trienoate isomerase, rxn02442; EC 5.3.99.6; KEGG R03402; MetaCyc ALLENE-OXIDE-CYCLASE-RXN; also called (9Z)-(13S)-12,13-epoxyoctadeca-9,11,15-trienoate isomerase (cyclizing); allene-oxide cyclase
12,13(S)-EOT => 12-OPDA
  allene-oxide cyclase, rxn19142; EC 5.3.99.6; KEGG R03402; MetaCyc ALLENE-OXIDE-CYCLASE-RXN; also called (9Z)-(13S)-12,13-Epoxyoctadeca-9,11,15-trienoate isomerase; (9Z)-(13S)-12,13-epoxyoctadeca-9,11,15-trienoate isomerase (cyclizing); obsolete duplicate of rxn02442
Styrene oxide => alpha-Tolualdehyde
  Styrene-oxide isomerase, rxn01904; EC 5.3.99.7; KEGG R02615; Rhea 21604, 21605, 21606, 21607
2-Phenyloxirane => alpha-Tolualdehyde
  SOI, rxn27225; EC 5.3.99.7; MetaCyc STYRENE-OXIDE-ISOMERASE-RXN; also called styrene-oxide isomerase; styrene-oxide isomerase (epoxide-cleaving)
Violaxanthin <=> Capsorubin
  violaxanthin-capsorubin isomerase (ketone-forming), rxn05068; EC 5.3.99.8; KEGG R07320; MetaCyc RXN-7946; Rhea 21752, 21753, 21754, 21755; also called CCS; capsanthin-capsorubin synthase; capsanthin/capsorubin synthase; ketoxanthophyll synthase
Antheraxanthin <=> Capsanthin
  antheraxanthin-capsanthin isomerase (ketone-forming), rxn05069; EC 5.3.99.8; KEGG R07321; MetaCyc RXN-7947; Rhea 17373, 17374, 17375, 17376; also called CCS; capsanthin-capsorubin synthase; capsanthin/capsorubin synthase; ketoxanthophyll synthase
Violaxanthin <=> Neoxanthin
  violaxanthin-neoxanthin isomerase (epoxide-opening), rxn04757; EC 5.3.99.9; KEGG R06948; Rhea 10128, 10129, 10130, 10131; also called neoxanthin synthase
9'-cis-Neoxanthin <=> 9-cis-Violaxanthin
  violaxanthin-neoxanthin isomerase (epoxide-opening), rxn04760; EC 5.3.99.9; KEGG R06951
Violaxanthin <=> trans-neoxanthin
  NSY, rxn26507; EC 5.3.99.9; MetaCyc RXN1F-155; also called neoxanthin synthase; violaxanthin-neoxanthin isomerase (epoxide-opening)
Violaxanthin <=> trans-neoxanthin
  NSY, rxn28805; EC 5.3.99.9; MetaCyc RXN1F-155; also called neoxanthin synthase; violaxanthin-neoxanthin isomerase (epoxide-opening); obsolete duplicate of rxn26507
Violaxanthin <=> Neoxanthin
  neoxanthin synthase, rxn34648; EC 5.3.99.9; KEGG R06948; Rhea 10128, 10129, 10130, 10131; also called violaxanthin-neoxanthin isomerase (epoxide-opening); obsolete duplicate of rxn04757
2-[(2R,5Z)-2-Carboxy-4-methylthiazol-5(2H)-ylidene]ethyl phosphate => 2-(2-Carboxy-4-methylthiazol-5-yl)ethyl phosphate
  2-(2-carboxy-4-methylthiazol-5-yl)ethyl phosphate isomerase, rxn16823; EC 5.3.99.10; KEGG R09977; MetaCyc RXN-12609; Rhea 31459, 31460, 31461, 31462; also called thiazole tautomerase